Reactions with no subsystem in Streptomyces clavuligerus (part 6 of 6)
Subsystem of Streptomyces_clavuligerus_model_Sclav_iLT1021_xml (BioModels MODEL2408210002), a genome-scale metabolic model of Streptomyces clavuligerus. It holds 1009 reactions and 940 genes.

- H2O + Tetradecanoyl-CoA (n-C14:0CoA) → H+ + CoA + Tetradecanoate (n-C14:0) in the cytoplasm. Rxn0519, encoded by SCLAV0496 or SCLAV1939.
- ATP C10H12N5O13P3 + CoA + Tetradecanoate (n-C14:0) ⇌ Diphosphate + AMP C10H12N5O7P + Tetradecanoyl-CoA (n-C14:0CoA) in the cytoplasm. Rxn0774, encoded by SCLAV0168 or SCLAV1345 or SCLAV1733 or SCLAV0449 or SCLAV0482 or SCLAV1648 or SCLAV2281 or SCLAV2342 or SCLAV4749 or SCLAV4750 or SCLAV5114 or SCLAV5271 or SCLAV5462 or SCLAVp0295 or SCLAVp1183 or SCLAVp1274 or SCLAVp1303 or SCLAVp1327 or SCLAVp1335 or SCLAVp1340 or SCLAVp1341.
- O2 + Tetradecanoyl-CoA (n-C14:0CoA) → Hydrogen peroxide + Trans-Tetradec-2-enoyl-CoA in the cytoplasm. Rxn0781, encoded by SCLAV1892.
- NAD+ + (S)-3-Hydroxyoctadecanoyl-CoA ⇌ H+ + NADH + 3-Oxooctadecanoyl-CoA in the cytoplasm. Rxn0577, encoded by SCLAV0164 or SCLAV1053 or SCLAV1217 or SCLAV3409 or SCLAV3450 or SCLAV3838 or SCLAV4002 or SCLAV4367 or SCLAV4816 or SCLAVp0935 or SCLAVp0937 or SCLAV5221 or SCLAV4844.
- CoA + 3-Oxooctadecanoyl-CoA → Acetyl-CoA + Palmitoyl-CoA (n-C16:0CoA) in the cytoplasm. Rxn0599, encoded by SCLAV1544 or SCLAV4845.
- H2O + Palmitoyl-CoA (n-C16:0CoA) → H+ + CoA + Hexadecanoate (n-C16:0) in the cytoplasm. Rxn0521, encoded by SCLAV0496 or SCLAV1939.
- ATP C10H12N5O13P3 + CoA + Hexadecanoate (n-C16:0) ⇌ Diphosphate + AMP C10H12N5O7P + Palmitoyl-CoA (n-C16:0CoA) in the cytoplasm. Rxn0772, encoded by SCLAV0168 or SCLAV1345 or SCLAV1733 or SCLAV0449 or SCLAV0482 or SCLAV1648 or SCLAV2281 or SCLAV2342 or SCLAV4749 or SCLAV4750 or SCLAV5114 or SCLAV5271 or SCLAV5462 or SCLAVp0295 or SCLAVp1183 or SCLAVp1274 or SCLAVp1303 or SCLAVp1327 or SCLAVp1335 or SCLAVp1340 or SCLAVp1341.
- O2 + Palmitoyl-CoA (n-C16:0CoA) → Hydrogen peroxide + Trans-Hexadec-2-enoyl-CoA in the cytoplasm. Rxn0780, encoded by SCLAV1892.
- H2O + CO2 ⇌ H+ + Bicarbonate in the cytoplasm. Rxn0579, encoded by SCLAV0090 or SCLAV1305 or SCLAV2554 or SCLAV4997 or SCLAVp0117 or SCLAVp0703 or SCLAVp1028.
- ATP C10H12N5O13P3 + 4-Amino-5-hydroxymethyl-2-methylpyrimidine → H+ + ADP C10H12N5O10P2 + 4-Amino-2-methyl-5-phosphomethylpyrimidine in the cytoplasm. Rxn0586, encoded by SCLAV4512.
- NAD+ + D-Malate → NADH + CO2 + Pyruvate in the cytoplasm. Rxn0602, encoded by SCLAV4462 or SCLAV5635.
- H2O + 2(alpha-D-Mannosyl-6-phosphate)-D-glycerate → glyc_R + D-Mannose 6-phosphate in the cytoplasm. Rxn0604, encoded by SCLAV0250.
- D-Mannose 6-phosphate ⇌ D-Mannose 1-phosphate in the cytoplasm. Rxn0009, encoded by SCLAV0620 or SCLAV2112 or SCLAV3824.
- H+ + D-Mannose 1-phosphate + GTP C10H12N5O14P3 → GDP-D-mannose + Diphosphate in the cytoplasm. Rxn0010, encoded by SCLAV0620 or SCLAV2112 or SCLAV3824 or SCLAV2123.
- Two linked disacharide pentapeptide murein units (uncrosslinked, middle of chain) → D-Alanine + Two disacharide linked murein units, pentapeptide crosslinked tetrapeptide (A2pm->D-ala) (middle of chain) in the cytoplasm. Rxn0609, encoded by SCLAV2887 or SCLAV1301 or SCLAV2006 or SCLAV2887 or SCLAV3942 or SCLAV4180 or SCLAV2574 or SCLAV5499.
- H2O + Two disacharide linked murein units, pentapeptide crosslinked tetrapeptide (A2pm->D-ala) (middle of chain) → D-Alanine + Two disacharide linked murein units, tetrapeptide corsslinked tetrapeptide (A2pm->D-ala) (middle of chain) in the cytoplasm. Rxn0611, encoded by SCLAV2072 or SCLAV3000 or SCLAV3765.
- H2O + Two disacharide linked murein units, tetrapeptide corsslinked tetrapeptide (A2pm->D-ala) (middle of chain) → Two linked disacharide tetrapeptide murein units (uncrosslinked, middle of chain) in the cytoplasm. Rxn0616, encoded by SCLAV2072 or SCLAV3000 or SCLAV3765.
- H2O + Two disacharide linked murein units, pentapeptide crosslinked tetrapeptide (A2pm->D-ala) (middle of chain) → Two linked disacharide pentapeptide and tetrapeptide murein units (uncrosslinked, middle of chain) in the cytoplasm. Rxn0618, encoded by SCLAV2072 or SCLAV3000 or SCLAV3765.
- H2O + Two linked disacharide pentapeptide and tetrapeptide murein units (uncrosslinked, middle of chain) → D-Alanine + Two linked disacharide tetrapeptide murein units (uncrosslinked, middle of chain) in the cytoplasm. Rxn0614, encoded by SCLAV2072 or SCLAV3000 or SCLAV3765.
- Three linked disacharide pentapeptide murein units (uncrosslinked, middle of chain) → 2 D-Alanine + Three disacharide linked murein units (pentapeptide crosslinked tetrapeptide (A2pm->D-ala) tetrapeptide corsslinked tetrapeptide (A2pm->D-ala)) (middle of chain) in the cytoplasm. Rxn0610, encoded by SCLAV2887 or SCLAV1301 or SCLAV2006 or SCLAV2887 or SCLAV3942 or SCLAV4180 or SCLAV2574 or SCLAV5499.
- H2O + Three disacharide linked murein units (pentapeptide crosslinked tetrapeptide (A2pm->D-ala) tetrapeptide corsslinked tetrapeptide (A2pm->D-ala)) (middle of chain) → D-Alanine + Three disacharide linked murein units (tetrapeptide crosslinked tetrapeptide (A2pm->D-ala) & tetrapeptide corsslinked tetrapeptide (A2pm->D-ala)) (middle of chain) in the cytoplasm. Rxn0612, encoded by SCLAV2072 or SCLAV3000 or SCLAV3765.
- H2O + Three disacharide linked murein units (tetrapeptide crosslinked tetrapeptide (A2pm->D-ala) & tetrapeptide corsslinked tetrapeptide (A2pm->D-ala)) (middle of chain) → Three disacharide linked murein units (tetrapeptide crosslinked tetrapeptide (A2pm->D-ala), one uncrosslinked tetrapaptide) (middle of chain) in the cytoplasm. Rxn0619, encoded by SCLAV2072 or SCLAV3000 or SCLAV3765.
- H2O + Two linked disacharide pentapeptide murein units (uncrosslinked, middle of chain) → D-Alanine + Two linked disacharide pentapeptide and tetrapeptide murein units (uncrosslinked, middle of chain) in the cytoplasm. Rxn0613, encoded by SCLAV2072 or SCLAV3000 or SCLAV3765.
- H2O + Two linked disacharide pentapeptide and tripeptide murein units (uncrosslinked, middle of chain) → D-Alanine + Two linked disacharide tetrapeptide and tripeptide murein units (uncrosslinked, middle of chain) in the cytoplasm. Rxn0615, encoded by SCLAV2072 or SCLAV3000 or SCLAV3765.
- H2O + Two disacharide linked murein units, tripeptide crosslinked tetrapeptide (A2pm->D-ala) (middle of chain) → Two linked disacharide tetrapeptide and tripeptide murein units (uncrosslinked, middle of chain) in the cytoplasm. Rxn0617, encoded by SCLAV2072 or SCLAV3000 or SCLAV3765.
- NAD+ + H2O → 2 H+ + AMP C10H12N5O7P + NMN C11H14N2O8P in the cytoplasm. Rxn0630, encoded by SCLAV4421.
- ATP C10H12N5O13P3 + H+ + NMN C11H14N2O8P → NAD+ + Diphosphate in the cytoplasm. Rxn0327, encoded by SCLAV1750.
- H+ + Menaquinone 8 + NADH → Menaquinol 8 + NAD+ in the cytoplasm. Rxn0631, encoded by SCLAV2210 or SCLAV3147 or SCLAV2361.
- H+ + NADH + Ubiquinone-8 → NAD+ + Ubiquinol-8 in the cytoplasm. Rxn0634, encoded by SCLAV2210 or SCLAV3147 or SCLAV2361.
- NADH + 2 O2 + 2 Nitric oxide → H+ + NAD+ + 2 Nitrate in the cytoplasm. Rxn0636, encoded by SCLAV0206.
- NADPH + 2 O2 + 2 Nitric oxide → H+ + NADP+ + 2 Nitrate in the cytoplasm. Rxn0637, encoded by SCLAV0206.
- H2O + AMP C10H12N5O7P → Phosphate + Adenosine in the cytoplasm. Rxn0647, encoded by SCLAV3178.
- H2O + GTP C10H12N5O14P3 → H+ + Phosphate + GDP C10H12N5O11P2 in the cytoplasm. Rxn0651, encoded by SCLAV0704 or SCLAV0847 or SCLAV1190 or SCLAV2227 or SCLAV2876 or SCLAV3112 or SCLAV3298 or SCLAV3721 or SCLAV3966 or SCLAV4048 or SCLAV4052 or SCLAV4076 or SCLAV4515 or SCLAV4649 or SCLAV4681 or SCLAV4693 or SCLAV4922.
- H2O + DITP(4-) → H+ + Diphosphate + DIMP C10H12N4O7P in the cytoplasm. Rxn0654, encoded by SCLAV2219.
- H2O + DIMP C10H12N4O7P → Phosphate + Deoxyinosine in the cytoplasm. Rxn0641, encoded by SCLAV3178.
- H2O + XTP → H+ + Diphosphate + Xanthosine 5'-phosphate in the cytoplasm. Rxn0655, encoded by SCLAV2219.
- H2O + GTP C10H12N5O14P3 → H+ + Diphosphate + GMP C10H12N5O8P in the cytoplasm. Rxn0656, encoded by SCLAV2219.
- ATP C10H12N5O13P3 + H2O → H+ + Diphosphate + AMP C10H12N5O7P in the cytoplasm. Rxn0660, encoded by SCLAV2219.
- H2O + GTP C10H12N5O14P3 → Guanosine + Inorganic triphosphate in the cytoplasm. Rxn0664, encoded by SCLAV1674.
- O2 + Pyridoxine 5'-phosphate → Hydrogen peroxide + Pyridoxal 5'-phosphate in the cytoplasm. Rxn0676, encoded by SCLAV3412 or SCLAV3455 or SCLAV1471.
- ATP C10H12N5O13P3 + D-Tagatose 6-phosphate → H+ + ADP C10H12N5O10P2 + D-Tagatose 1,6-biphosphate in the cytoplasm. Rxn0677, encoded by SCLAV0508 or SCLAV1333 or SCLAV4332.
- H2O + 2-Phosphoglycolate → Phosphate + Glycolate C2H3O3 in the cytoplasm. Rxn0679, encoded by SCLAVp0965.
- ATP C10H12N5O13P3 + L-Phenylalanine + TRNA(Phe) → Diphosphate + AMP C10H12N5O7P + L-Phenylalanyl-tRNA(Phe) in the cytoplasm. Rxn0694, encoded by SCLAV0819 and SCLAV0820.
- ATP C10H12N5O13P3 + H2O + GTP C10H12N5O14P3 + Sulfate → Diphosphate + Phosphate + Adenosine 5'-phosphosulfate + GDP C10H12N5O11P2 in the cytoplasm. Rxn0710, encoded by SCLAV4894 and SCLAV4895.
- 2 H+ + 2 Superoxide anion → O2 + Hydrogen peroxide in the cytoplasm. Rxn0719, encoded by SCLAV1807.
- L-Allo-threonine → Glycine + Acetaldehyde in the cytoplasm. Rxn0725, encoded by SCLAV0295 or SCLAV3757 or SCLAV4262 or SCLAV4399 or SCLAVp1072.
- ATP C10H12N5O13P3 + L-Tyrosine + TRNA(Tyr) → Diphosphate + AMP C10H12N5O7P + L-Tyrosyl-tRNA(Tyr) in the cytoplasm. Rxn0733, encoded by SCLAV1031.
- H2O + UDP-N-acetyl-D-galactosamine → 2 H+ + UMP C9H11N2O9P + N-Acetyl-D-galactosamine 1-phosphate in the cytoplasm. Rxn0735, encoded by SCLAV3178.
- H2O + UDP-N-acetylmuramoyl-L-alanyl-D-gamma-glutamyl-meso-2,6-diaminopimelate-D-alanine → D-Alanine + UDP-N-acetylmuramoyl-L-alanyl-D-gamma-glutamyl-meso-2,6-diaminopimelate in the cytoplasm. Rxn0748, encoded by SCLAV5077.
- 1 4 alpha D Glucosyl n C6H12O6 → H2O + Glycogen C6H10O5 in the cytoplasm. Rxn0756, encoded by SCLAV4347.
- Glycogen C6H10O5 → Branching glycogen in the cytoplasm. Rxn0552, encoded by SCLAV4347.
- Phosphate + Branching glycogen → D-Glucose 1-phosphate in the cytoplasm. Rxn0555, encoded by SCLAV4351.
- Phosphate + Glycogen C6H10O5 → D-Glucose 1-phosphate in the cytoplasm. Rxn0554, encoded by SCLAV4351.
- NADP+ + Trans 4 Hydroxy L proline C5H9NO3 → 2 H+ + NADPH + L 1 Pyrroline 3 hydroxy 5 carboxylate C5H6NO3 in the cytoplasm. Rxn0760, encoded by SCLAV4445.
- NAD+ + 2 H2O + L 1 Pyrroline 3 hydroxy 5 carboxylate C5H6NO3 → H+ + NADH + 4-Hydroxy-L-glutamate in the cytoplasm. Rxn0759, encoded by SCLAV4445.
- NAD+ + H2O + L 4 Hydroxyglutamate semialdehyde C5H9NO4 ⇌ 2 H+ + NADH + 4-Hydroxy-L-glutamate in the cytoplasm. Rxn0762, encoded by SCLAV4445.
- NAD+ + Trans 4 Hydroxy L proline C5H9NO3 → 2 H+ + NADH + L 1 Pyrroline 3 hydroxy 5 carboxylate C5H6NO3 in the cytoplasm. Rxn0761, encoded by SCLAV4445.
- NAD+ + (S)-3-Hydroxyacyl-CoA ⇌ H+ + NADH + 3-Oxoacyl-CoA in the cytoplasm. Rxn0766, encoded by SCLAV0586 or SCLAV0587 or SCLAV1028 or SCLAV1225 or SCLAV5413 or SCLAVp1138 or SCLAV0552 or SCLAV1047 or SCLAV1280 or SCLAV1404 or SCLAV1437 or SCLAV1865 or SCLAV1875 or SCLAV2295 or SCLAV5309 or SCLAV5458 or SCLAV5600 or SCLAVp0681 or SCLAVp1002 or SCLAVp1083 or SCLAVp1236 or SCLAVp1484 or SCLAVp1580 or SCLAVp0511 or SCLAV0454 or SCLAV1626 or SCLAV5117 or SCLAVp0514.
- CoA + 3-Oxoacyl-CoA → Acetyl-CoA + Acyl-CoA in the cytoplasm. Rxn0767, encoded by SCLAV1544 or SCLAV4845.
- ATP C10H12N5O13P3 + CoA + Octadecadienoate n C182 C18H31O2 ⇌ Diphosphate + AMP C10H12N5O7P + Octadecynoyl CoA n C182CoA C39H62N7O17P3S in the cytoplasm. Rxn0768, encoded by SCLAV0168 or SCLAV1345 or SCLAV1733 or SCLAV0449 or SCLAV0482 or SCLAV1648 or SCLAV2281 or SCLAV2342 or SCLAV4749 or SCLAV4750 or SCLAV5114 or SCLAV5271 or SCLAV5462 or SCLAVp0295 or SCLAVp1183 or SCLAVp1274 or SCLAVp1303 or SCLAVp1327 or SCLAVp1335 or SCLAVp1340 or SCLAVp1341.
- O2 + Hexacosanoyl CoA n C260CoA C47H82N7O17P3S → Hydrogen peroxide + Trans Hexacos 2 enoyl CoA C47H80N7O17P3S in the cytoplasm. Rxn0778, encoded by SCLAV1892.
- H2O + Trans Hexacos 2 enoyl CoA C47H80N7O17P3S ⇌ S 3 Hydroxyhexacosyl CoA C47H82N7O18P3S in the cytoplasm. Rxn0785, encoded by SCLAV0164 or SCLAV1053 or SCLAV1217 or SCLAV3409 or SCLAV3450 or SCLAV3838 or SCLAV4002 or SCLAV4367 or SCLAV4816 or SCLAVp0935 or SCLAVp0937 or SCLAV5221 or SCLAV4844.
- NAD+ + S 3 Hydroxyhexacosyl CoA C47H82N7O18P3S ⇌ H+ + NADH + 3 Oxohexacosyl CoA C47H80N7O18P3S in the cytoplasm. Rxn0777, encoded by SCLAV0586 or SCLAV0587 or SCLAV1028 or SCLAV1225 or SCLAV5413 or SCLAVp1138 or SCLAV0552 or SCLAV1047 or SCLAV1280 or SCLAV1404 or SCLAV1437 or SCLAV1865 or SCLAV1875 or SCLAV2295 or SCLAV5309 or SCLAV5458 or SCLAV5600 or SCLAVp0681 or SCLAVp1002 or SCLAVp1083 or SCLAVp1236 or SCLAVp1484 or SCLAVp1580 or SCLAVp0511 or SCLAV0454 or SCLAV1626 or SCLAV5117 or SCLAVp0514.
- CoA + 3 Oxohexacosyl CoA C47H80N7O18P3S → Acetyl-CoA + Tetracosanoyl CoA n C240CoA C45H78N7O17P3S in the cytoplasm. Rxn0784, encoded by SCLAV1544 or SCLAV4845.
- 2 H2O + Indole 3 acetonitrile C10H8N2 → Ammonium + Indole 3 acetate C10H8NO2 in the cytoplasm. Rxn0802, encoded by SCLAV0265 or SCLAV0579 or SCLAV0757 or SCLAV4915 or SCLAV4916 or SCLAV5719.
- 2 H2O + Oxidized glutathione ⇌ Hydrogen peroxide + 2 Reduced glutathione in the cytoplasm. Rxn0807, encoded by SCLAV0497.
- H2O + Reduced glutathione → L-Glutamate + Cys Gly C5H10N2O3S in the cytoplasm. Rxn0568, encoded by SCLAV5033.
- 2 H2O + Gamma Amino gamma cyanobutanoate C5H8N2O2 → L-Glutamate + Ammonium in the cytoplasm. Rxn0810, encoded by SCLAV0265 or SCLAV0579 or SCLAV0757 or SCLAV4915 or SCLAV4916 or SCLAV5719.
- 2 H2O + Alpha Aminopropiononitrile C3H7N2 → Ammonium + L-Alanine in the cytoplasm. Rxn0811, encoded by SCLAV0265 or SCLAV0579 or SCLAV0757 or SCLAV4915 or SCLAV4916 or SCLAV5719.
- 2 Hydrogen peroxide + Pyridoxamine ⇌ 2 H2O + Ammonium + 0.5 O2 + Pyridoxal in the cytoplasm. Rxn0817, encoded by SCLAV3412 or SCLAV3455 or SCLAV1471.
- ATP C10H12N5O13P3 + 4-Methyl-5-(2-hydroxyethyl)-thiazole → H+ + ADP C10H12N5O10P2 + 4-Methyl-5-(2-phosphoethyl)-thiazole in the cytoplasm. Rxn0819, encoded by SCLAV1319.
- NAD+ + Homoisocitrate C7H7O7 ⇌ H+ + NADH + Oxaloglutarate C7H5O7 in the cytoplasm. Rxn0820, encoded by SCLAV4462 or SCLAV5635.
- H2O + id3aca → Ammonium + Indole 3 acetate C10H8NO2 in the cytoplasm. Rxn0821, encoded by SCLAV4472 or SCLAVp0954.
- H2O + pheacm → Ammonium + Phenethyl acetate C10H12O2 in the cytoplasm. Rxn0822, encoded by SCLAV4472 or SCLAVp0954.
- ATP C10H12N5O13P3 + CoA + Phenethyl acetate C10H12O2 → Diphosphate + AMP C10H12N5O7P + Phenylacetyl-CoA in the cytoplasm. Rxn0672, encoded by SCLAV5505.
- H2O + NADP+ + Indole 3 acetaldehyde C10H9NO → 2 H+ + NADPH + Indole 3 acetate C10H8NO2 in the cytoplasm. Rxn0823, encoded by SCLAV4212 or SCLAV5677 or SCLAV4588 or SCLAV1554 or SCLAV1555 or SCLAV3274 or SCLAV3483 or SCLAV3817 or SCLAV3818.
- NAD+ + H2O + Indole 3 acetaldehyde C10H9NO → 2 H+ + NADH + Indole 3 acetate C10H8NO2 in the cytoplasm. Rxn0824, encoded by SCLAV4212 or SCLAV5677 or SCLAV4588 or SCLAV1554 or SCLAV1555 or SCLAV3274 or SCLAV3483 or SCLAV3817 or SCLAV3818.
- H2O + Galactomannan C6H10O5 → D-Galactose in the cytoplasm. Rxn0829, encoded by SCLAV0288 or SCLAV5167 or SCLAV5243.
- H2O + Galactose oligosaccharide C6H10O5 → D-Galactose in the cytoplasm. Rxn0830, encoded by SCLAV0288 or SCLAV5167 or SCLAV5243.
- H2O + acmd → Ammonium + Acetate in the cytoplasm. Rxn0831, encoded by SCLAV1977 or SCLAV4423 or SCLAV4424 or SCLAV4426 or SCLAV4472 or SCLAVp0954.
- NAD+ + Isovaleryl-CoA → H+ + NADH + 3-Methylbut-2-enoyl-CoA in the cytoplasm. Rxn0832, encoded by SCLAV0917 or SCLAV1938 or SCLAV1946 or SCLAV0189 or SCLAV0665 or SCLAV2155 or SCLAV2964 or SCLAV3008 or SCLAV3434 or SCLAV4589 or SCLAV4820 or SCLAV5056 or SCLAVp0297 or SCLAVp1296 or SCLAVp0938.
- NAD+ + CoA + Propanal → H+ + NADH + Propanoyl-CoA in the cytoplasm. Rxn0833, encoded by SCLAV1899 or SCLAVp0939.
- NAD+ + CoA + mmalsa_S → NADH + CO2 + Propanoyl-CoA in the cytoplasm. Rxn0834, encoded by SCLAV1899 or SCLAVp0939.
- L-Phenylalanine → Ammonium + Trans-Cinnamate in the cytoplasm. Rxn0835, encoded by SCLAV3840 or SCLAV5425 or SCLAV5457 or SCLAVp1337.
- NAD+ + D-Arabitol → H+ + NADH + D-Ribulose in the cytoplasm. Rxn0836, encoded by SCLAV1079 or SCLAV3760 or SCLAVp1330 or SCLAV0586 or SCLAV0587 or SCLAV1028 or SCLAV1225 or SCLAV5413 or SCLAVp1138 or SCLAV1027 or SCLAV4964 or SCLAV0552 or SCLAV1047 or SCLAV1280 or SCLAV1404 or SCLAV1437 or SCLAV1865 or SCLAV1875 or SCLAV2295 or SCLAV5309 or SCLAV5458 or SCLAV5600 or SCLAVp0681 or SCLAVp1002 or SCLAVp1083 or SCLAVp1236 or SCLAVp1484 or SCLAVp1580 or SCLAVp0511 or SCLAV0454 or SCLAV1626 or SCLAV5117 or SCLAVp0514.
- UDP-N-acetyl-D-galactosamine → H+ + UDP C9H11N2O12P2 + Chitin monomer C8H13NO5 in the cytoplasm. Rxn0840, encoded by SCLAV2441.
- H2O + Chitin monomer C8H13NO5 → N-Acetyl-D-glucosamine in the cytoplasm. Rxn0839, encoded by SCLAV1974 or SCLAVp0630.
- NAD+ + 2-Deoxy-D-gluconate → H+ + NADH + 3-Dehydro-2-deoxy-D-gluconate in the cytoplasm. Rxn0841, encoded by SCLAV0097.
- H2O + Melibiose C12H22O11 → D-Galactose + D-Glucose in the cytoplasm. Rxn0843, encoded by SCLAV0288 or SCLAV5167 or SCLAV5243.
- 1 4 alpha D Glucosyl n C6H12O6 → Glycogen C6H10O5 in the cytoplasm. Rxn0844, encoded by SCLAV4347.
- H2O + cell → D-Glucose in the cytoplasm. Rxn0846, encoded by SCLAV4874.
- H2O + Chitobiose C16H28N2O11 → 2 N-Acetyl-D-glucosamine in the cytoplasm. Rxn0847, encoded by SCLAV2058 or SCLAV3774 or SCLAV4097 or SCLAV1917.
- H2O + Raffinose C18H32O16 → D-Galactose + Sucrose C12H22O11 in the cytoplasm. Rxn0850, encoded by SCLAV0288 or SCLAV5167 or SCLAV5243.
- H2O + Sucrose C12H22O11 → D-Fructose + D-Glucose in the cytoplasm. Rxn0018, encoded by SCLAV1450 or SCLAVp1558.
- ATP C10H12N5O13P3 + D-Fructose → H+ + ADP C10H12N5O10P2 + D-Fructose 6-phosphate in the cytoplasm. Rxn0007, encoded by SCLAV1158.
- NADP+ + D-Mannitol ⇌ H+ + D-Fructose + NADPH in the cytoplasm. Rxn0881, encoded by SCLAV5690.
- NAD+ + 3oxadp ⇌ H+ + NADH + malace in the cytoplasm. Rxn0851, encoded by SCLAV5229.
- H+ + NADPH + O2 + Phenol → H2O + NADP+ + Catechol in the cytoplasm. Rxn0852, encoded by SCLAVp0584.
- H2O + 5c2pcoa → 3hydadcoa in the cytoplasm. Rxn0860, encoded by SCLAV0586 or SCLAV0587 or SCLAV1028 or SCLAV1225 or SCLAV5413 or SCLAVp1138 or SCLAV0552 or SCLAV1047 or SCLAV1280 or SCLAV1404 or SCLAV1437 or SCLAV1865 or SCLAV1875 or SCLAV2295 or SCLAV5309 or SCLAV5458 or SCLAV5600 or SCLAVp0681 or SCLAVp1002 or SCLAVp1083 or SCLAVp1236 or SCLAVp1484 or SCLAVp1580 or SCLAVp0511 or SCLAV0454 or SCLAV1626 or SCLAV5117 or SCLAVp0514.
- NAD+ + 3hydadcoa → H+ + NADH + 3-Oxoadipyl-CoA in the cytoplasm. Rxn0858, encoded by SCLAV0586 or SCLAV0587 or SCLAV1028 or SCLAV1225 or SCLAV5413 or SCLAVp1138 or SCLAV0552 or SCLAV1047 or SCLAV1280 or SCLAV1404 or SCLAV1437 or SCLAV1865 or SCLAV1875 or SCLAV2295 or SCLAV5309 or SCLAV5458 or SCLAV5600 or SCLAVp0681 or SCLAVp1002 or SCLAVp1083 or SCLAVp1236 or SCLAVp1484 or SCLAVp1580 or SCLAVp0511 or SCLAV0454 or SCLAV1626 or SCLAV5117 or SCLAVp0514.
- H2O + NADP+ + N,N-Dimethylglycine → H+ + NADPH + Formaldehyde + Sarcosine C3H7NO2 in the cytoplasm. Rxn0875, encoded by SCLAV1843 or SCLAV0442.
- H2O + O2 + Sarcosine C3H7NO2 → Glycine + Hydrogen peroxide + Formaldehyde in the cytoplasm. Rxn0711, encoded by SCLAV1843 or SCLAV0442.
- 2 H2O + O2 + Urate C5H4N4O3 → CO2 + Hydrogen peroxide + Allantoin in the cytoplasm. Rxn0879, encoded by SCLAV4993.
- H2O + Allantoin ⇌ H+ + Allantoate in the cytoplasm. Rxn0278, encoded by SCLAV5009.
- 2 H+ + 2 H2O + Allantoate → CO2 + 2 Ammonium + (-)-Ureidoglycolate in the cytoplasm. Rxn0430, encoded by SCLAV2181.
- H2O + 1acp1c → Ammonium + 2-Oxobutanoate in the cytoplasm. Rxn0882, encoded by SCLAV1095 or SCLAV4107.
- H2O + O2 + N1 Acetylspermine C12H31N4O → Hydrogen peroxide + 3 Aminopropanal C3H8NO + N1-Acetylspermidine in the cytoplasm. Rxn0886, encoded by SCLAV4852 or SCLAVp0330.
- NADH + NADP+ → 2 H+ + NAD+ + NADPH in the cytoplasm. Rxn0887, encoded by SCLAV0984.
- NAD+ + NADPH → NADH + NADP+ in the cytoplasm. Rxn0888, encoded by SCLAV0984.
- H2O + 5,6-dihydrouracil → H+ + N-Carbamoyl-beta-alanine in the cytoplasm. Rxn0894, encoded by SCLAV5041.
- H2O + 5,6-Dihydrothymine → 3-Ureidoisobutyrate in the cytoplasm. Rxn0895, encoded by SCLAV5041.
- H+ + H2O + O2 + Pyridoxamine → Ammonium + Hydrogen peroxide + Pyridoxal in the cytoplasm. Rxn0897, encoded by SCLAV3412 or SCLAV3455 or SCLAV1471.
- H+ + L-Tyrosine → CO2 + tyramine in the cytoplasm. Rxn0906, encoded by SCLAV1948 or SCLAV3545 or SCLAV3547 or SCLAVp1566.
- H+ + L-Phenylalanine → CO2 + pheamn in the cytoplasm. Rxn0907, encoded by SCLAV1948 or SCLAV3545 or SCLAV3547 or SCLAVp1566.
- H2O + L Formylkynurenine C11H12N2O4 → H+ + Formate + kynr_L in the cytoplasm. Rxn0909, encoded by SCLAV0320 or SCLAV2654 or SCLAV2735 or SCLAV3875 or SCLAVp1070.
- H2O + kynr_L → H+ + L-Alanine + Anthranilate in the cytoplasm. Rxn0912, encoded by SCLAV2644.
- O2 + 3-4-Dihydroxyphenylacetate → 2 H+ + 5cm2hms in the cytoplasm. Rxn0910, encoded by SCLAV0929 or SCLAVp1215.
- H2O + hkyn → H+ + L-Alanine + 3 Hydroxyanthranilate C7H7NO3 in the cytoplasm. Rxn0913, encoded by SCLAV2644.
- H2O + O2 + L-Phenylalanine → Ammonium + Phenylpyruvate + Hydrogen peroxide in the cytoplasm. Rxn0914, encoded by SCLAVp1117.
- H2O + O2 + L-Tyrosine → Ammonium + 3-(4-Hydroxyphenyl)pyruvate + Hydrogen peroxide in the cytoplasm. Rxn0917, encoded by SCLAVp1117 or SCLAV0688.
- NADPH + O2 + 24clph → H2O + NADP+ + 35dclcat in the cytoplasm. Rxn0918, encoded by SCLAV4912.
- H2O + O2 + eta → Ammonium + Acetaldehyde + Hydrogen peroxide in the cytoplasm. Rxn0919, encoded by SCLAV4852 or SCLAVp0330.
- H2O + O2 + bzamine → Ammonium + Hydrogen peroxide + Benzaldehyde in the cytoplasm. Rxn0920, encoded by SCLAV4852 or SCLAVp0330.
- NAD+ + H2O + Benzaldehyde ⇌ 2 H+ + NADH + Benzoate in the cytoplasm. Rxn0838, encoded by SCLAV4212 or SCLAV5677 or SCLAV4570 or SCLAV4798 or SCLAV5680.
- H2O + O2 + 2phetham → Ammonium + Phenylacetaldehyde + Hydrogen peroxide in the cytoplasm. Rxn0921, encoded by SCLAV4852 or SCLAVp0330.
- NAD+ + H2O + Phenylacetaldehyde → 2 H+ + NADH + Phenethyl acetate C10H12O2 in the cytoplasm. Rxn0071, encoded by SCLAV0833.
- H2O + O2 + dopmn → Ammonium + Hydrogen peroxide + dpheacd in the cytoplasm. Rxn0922, encoded by SCLAV4852 or SCLAVp0330.
- H2O + O2 + Serotonin → Ammonium + Hydrogen peroxide + hindoald in the cytoplasm. Rxn0923, encoded by SCLAV4852 or SCLAVp0330.
- ATP C10H12N5O13P3 + CoA + 4coum → Diphosphate + AMP C10H12N5O7P + 4cmcoa in the cytoplasm. Rxn0924, encoded by SCLAV0168 or SCLAV1345 or SCLAV1733 or SCLAV0165 or SCLAV2812 or SCLAV3390 or SCLAV4987 or SCLAV0449 or SCLAV0482 or SCLAV1648 or SCLAV2281 or SCLAV2342 or SCLAV4749 or SCLAV4750 or SCLAV5114 or SCLAV5271 or SCLAV5462 or SCLAVp0295 or SCLAVp1183 or SCLAVp1274 or SCLAVp1303 or SCLAVp1327 or SCLAVp1335 or SCLAVp1340 or SCLAVp1341.
- O2 + vanloh → Hydrogen peroxide + Vanillin in the cytoplasm. Rxn0925, encoded by SCLAV0993.
- 3 H2O + GTP C10H12N5O14P3 → 2 H+ + Diphosphate + Formate + 2,5-Diamino-6-(ribosylamino)-4-(3H)-pyrimidinone 5'-phosphate in the cytoplasm. Rxn0929, no gene assigned.
- H+ + H2O + 2,5-Diamino-6-(ribosylamino)-4-(3H)-pyrimidinone 5'-phosphate → Ammonium + 5-Amino-6-(5'-phosphoribosylamino)uracil in the cytoplasm. Rxn0479, encoded by SCLAV0681.
- Phosphate + Thiamin → H2O + Thiamin monophosphate in the cytoplasm. Rxn1020, encoded by SCLAV1021.
- H2O + pminost → 1D-myo-Inositol 1-phosphate in the cytoplasm. Rxn1024, encoded by SCLAV3179 or SCLAVp0048 or SCLAV0202 or SCLAV5289.
- D-Xylulose (xylu_D_e) ⇌ D-Xylulose (xylu_D_c) in the cytoplasm. Rxn1298, no gene assigned.
- ATP C10H12N5O13P3 + D-Xylulose → H+ + ADP C10H12N5O10P2 + D-Xylulose 5-phosphate in the cytoplasm. Rxn0755, encoded by SCLAV1667 or SCLAV1806.
- ATP C10H12N5O13P3 + IDP C10H11N4O11P2 ⇌ ADP C10H12N5O10P2 + ITP C10H11N4O14P3 in the cytoplasm. Rxn0263, encoded by SCLAV1778 or SCLAV1882 or SCLAV3080.
- AMP C10H12N5O7P + ITP C10H11N4O14P3 ⇌ ADP C10H12N5O10P2 + IDP C10H11N4O11P2 in the cytoplasm. Rxn0395, encoded by SCLAV3658.
- H2O + ITP C10H11N4O14P3 → H+ + Phosphate + IDP C10H11N4O11P2 in the cytoplasm. Rxn0650, encoded by SCLAV0704 or SCLAV0847 or SCLAV1190 or SCLAV2227 or SCLAV2876 or SCLAV3112 or SCLAV3298 or SCLAV3721 or SCLAV3966 or SCLAV4048 or SCLAV4052 or SCLAV4076 or SCLAV4515 or SCLAV4649 or SCLAV4681 or SCLAV4693 or SCLAV4922.
- H2O + ITP C10H11N4O14P3 → H+ + Diphosphate + IMP C10H11N4O8P in the cytoplasm. Rxn0663, encoded by SCLAV2219.
- H2O + Tetradecenoyl-CoA (n-C14:1CoA) → H+ + CoA + Tetradecenoate (n-C14:1) in the cytoplasm. Rxn0520, encoded by SCLAV0496 or SCLAV1939.
- ATP C10H12N5O13P3 + CoA + Tetradecenoate (n-C14:1) ⇌ Diphosphate + AMP C10H12N5O7P + Tetradecenoyl-CoA (n-C14:1CoA) in the cytoplasm. Rxn0773, encoded by SCLAV0168 or SCLAV1345 or SCLAV1733 or SCLAV0449 or SCLAV0482 or SCLAV1648 or SCLAV2281 or SCLAV2342 or SCLAV4749 or SCLAV4750 or SCLAV5114 or SCLAV5271 or SCLAV5462 or SCLAVp0295 or SCLAVp1183 or SCLAVp1274 or SCLAVp1303 or SCLAVp1327 or SCLAVp1335 or SCLAVp1340 or SCLAVp1341.
- H2O + Hexadecenoyl-CoA (n-C16:1CoA) → H+ + CoA + Hexadecenoate (n-C16:1) in the cytoplasm. Rxn0522, encoded by SCLAV0496 or SCLAV1939.
- ATP C10H12N5O13P3 + CoA + Hexadecenoate (n-C16:1) ⇌ Diphosphate + AMP C10H12N5O7P + Hexadecenoyl-CoA (n-C16:1CoA) in the cytoplasm. Rxn0771, encoded by SCLAV0168 or SCLAV1345 or SCLAV1733 or SCLAV0449 or SCLAV0482 or SCLAV1648 or SCLAV2281 or SCLAV2342 or SCLAV4749 or SCLAV4750 or SCLAV5114 or SCLAV5271 or SCLAV5462 or SCLAVp0295 or SCLAVp1183 or SCLAVp1274 or SCLAVp1303 or SCLAVp1327 or SCLAVp1335 or SCLAVp1340 or SCLAVp1341.
- H2O + Stearoyl-CoA (n-C18:0CoA) → H+ + CoA + Octadecanoate (n-C18:0) in the cytoplasm. Rxn0523, encoded by SCLAV0496 or SCLAV1939.
- ATP C10H12N5O13P3 + CoA + Octadecanoate (n-C18:0) ⇌ Diphosphate + AMP C10H12N5O7P + Stearoyl-CoA (n-C18:0CoA) in the cytoplasm. Rxn0770, encoded by SCLAV0168 or SCLAV1345 or SCLAV1733 or SCLAV0449 or SCLAV0482 or SCLAV1648 or SCLAV2281 or SCLAV2342 or SCLAV4749 or SCLAV4750 or SCLAV5114 or SCLAV5271 or SCLAV5462 or SCLAVp0295 or SCLAVp1183 or SCLAVp1274 or SCLAVp1303 or SCLAVp1327 or SCLAVp1335 or SCLAVp1340 or SCLAVp1341.
- O2 + Stearoyl-CoA (n-C18:0CoA) → Hydrogen peroxide + Trans-Octadec-2-enoyl-CoA in the cytoplasm. Rxn0779, encoded by SCLAV1892.
- H2O + Octadecenoyl-CoA (n-C18:1CoA) → H+ + CoA + Octadecenoate (n-C18:1) in the cytoplasm. Rxn0524, encoded by SCLAV0496 or SCLAV1939.
- ATP C10H12N5O13P3 + CoA + Octadecenoate (n-C18:1) ⇌ Diphosphate + AMP C10H12N5O7P + Octadecenoyl-CoA (n-C18:1CoA) in the cytoplasm. Rxn0769, encoded by SCLAV0168 or SCLAV1345 or SCLAV1733 or SCLAV0449 or SCLAV0482 or SCLAV1648 or SCLAV2281 or SCLAV2342 or SCLAV4749 or SCLAV4750 or SCLAV5114 or SCLAV5271 or SCLAV5462 or SCLAVp0295 or SCLAVp1183 or SCLAVp1274 or SCLAVp1303 or SCLAVp1327 or SCLAVp1335 or SCLAVp1340 or SCLAVp1341.